MNXR155659: Diacylglycerol kinase(18:0/16:0)

Reaction: 1,2-Diacyl-sn-glycerol(18:0/16:0) + ATP = 1-octadecanoyl-2-hexadecanoyl-sn-glycerol-3-phosphate + ADP
Not balanced or not checked.
Compounds:
- 1,2-Diacyl-sn-glycerol(18:0/16:0) (MNXM1091533; biggM:12dgr180160)
- ATP (MNXM3; chebi:30616), C10H12N5O13P3, charge -4, SMILES NC1=NC=NC2=C1N=CN2[C@@H]1O[C@H](COP(=O)([O-])OP(=O)([O-])OP(=O)([O-])[O-])[C@@H](O)[C@H]1O
- 1-octadecanoyl-2-hexadecanoyl-sn-glycerol-3-phosphate (MNXM1093545; biggM:pa180160)
- ADP (MNXM40333; chebi:456216), C10H12N5O10P2, charge -3, SMILES NC1=NC=NC2=C1N=CN2[C@@H]1O[C@H](COP(=O)([O-])OP(=O)([O-])[O-])[C@@H](O)[C@H]1O

The same reaction in each source database:
- BiGG DAGK_STC_PALM_c (Diacylglycerol kinase(18:0/16:0)): ADP C10H12N5O10P2 + H+ + 1-octadecanoyl-2-hexadecanoyl-sn-glycerol-3-phosphate = ATP C10H12N5O13P3 + 1,2-Diacyl-sn-glycerol(18:0/16:0)
